Candidate Homo sapiens genes, from OCR of the figure and alias matching: MPO, TRA, ACE, CAT, ACE2, AN, CRP

Caption: Severe acute respiratory syndrome coronavirus 2 (SARS-CoV-2) pulmonary infection, oxidative stress and antioxidant defenses. (1) After entry of SARS-CoV-2 into the alveolus, viruses invade type II alveolar cells through angiotensin-converting enzyme 2 receptors (ACE2) and glycosaminoglycans (GAGs) [see (4)], and infected cells increase reactive oxygen species (ROS) production, reduce Kelch-like ECH-associated protein 1 (Keap1)-Nuclear factor erythroid 2-related factor 2 (Nrf2)-antioxidant response element (ARE) redox regulator pathway and become defective for surfactant production. Infected cells activate nuclear factor (NF)-κB and release cytokines like interleukin (IL)-8. Alveolar type I cells augment ROS production via toll-like receptors (TLRs) 1 and 2. SARS-CoV-2 enhances neutrophil extracellular trap (NET) release and increases ROS production (2) SARS-CoV-2 augments macrophage’s ROS production, inhibiting Nrf2 activation and enhancing NF-κB upregulation. ROS are counterbalanced by enzymes like superoxide dismutase (SOD), catalase (Cat), glutathione S-transferase (GST), and glutathione peroxidase (GPx) to protect cells from oxidative damage caused by nicotinamide adenine-dinucleotide phosphate (NADPH) oxidase 2 (NOX2), superoxide (O2–), hydrogen peroxide (H2O2), and myeloperoxidase (MPO). Capillary neutrophils migrate to and from alveoli by trans-endothelial (TEM) and reverse transmigration (rTEM), respectively. SARS-CoV-2 infection can cause excessive ROS production in capillaries, red blood cell (RBC) dysfunction, thrombosis and alveolar damage. (3) Activated alveolar macrophages release increased levels of IL-1β, IL-6, IL-8, and tumor necrosis factor (TNF)-α. SARS-CoV-2-infected macrophages (via ACE2 and TLRs) reduce enzymes like SOD and Cat, among others, and activate NF-κB. NOX2 activation increases ROS production that enhance NF-κB activation. Glutathione (GSH) precursors (Cystine, cysteine, N-acetyl cysteine, NAC), and selenium (Se) restore GSH and GPx, respectively, to counteract the effects of ROS. (4) Alveolar macrophages engulf SARS-CoV-2-infected apoptotic cells via Fc (γ/α/μ) and scavenger receptors and/or pattern recognition protein receptors (PRPRs) leading to increased ROS production and cytokine release. (5) Neutrophils contribute to O2– production, lipid peroxidation and increased oxidative stress to promote the cytokine storm. Abbreviations: TMPRSS2, Transmembrane protease Serine 2; PRPs, pattern recognition proteins. Reprinted from Labarrere and Kassab ().
Paper: Glutathione: A Samsonian life-sustaining small molecule that protects against oxidative stress, ageing and damaging inflammation. Carlos A. Labarrere, et al. Front Nutr. 2022;9:1007816. PMC9664149, F8
Pathway figure: Glutathione: A Samsonian life-sustaining small molecule that protects against oxidative stress, ageing and damaging inflammation
